Relevant engineered E
Shikimic Acid Production in Escherichia coli: From Classical Metabolic Engineering Strategies to Omics Applied to Improve Its Production. Juan Andrés Martínez, et al. Front Bioeng Biotechnol. 2015;3:145. PMC4585142, F3

Relevant engineered E. coli strains for SA production. Metabolic traits of E. coli derivative strains engineered for SA production resulting in highest SA titer and yield from glucose. The figure illustrates alterative glucose transporter GalP (galactose permease) selected by the cell after laboratory adaptive evolution process of a PTS− mutant (Flores et al., , ; Aguilar et al., ). Glf (glucose facilitator) and Glk (glucokinase) from Z. mobilis (plasmid cloned). Resultant characteristics of engineered strains are shown for pSC6.090B (Chandran et al., ), PB12.SA22 (Escalante et al., ), AR36 (Rodriguez et al., ), and SA116 strain (Cui et al., ). CCM key intermediates and protein encoding genes: TCA, tricarboxylic acid pathway; E4P, erythrose-4-P; PGNL, 6-phospho d-glucono-1,5-lactone; PEP, phosphoenolpyruvate; PYR, pyruvate; ACoA, acetyl-CoA; CIT, citrate; OAA, oxaloacetate; zwf, glucose 6-phosphate-1-dehydrogenase; tktA, transketolase I; pykA, pyruvate kinase II; lpdA, aceE and aceF, coding for PYR dehydrogenase subunits; gltA, citrate synthase; pck, PEP carboxykinase; ppc PEP carboxylase; ppsA, PEP synthetase. SA pathway intermediates and genes: DAHP, 3-deoxy-d-arabino-heptulosonate-7-phosphate; DHQ, 3-dehydroquinate; DHS, 3-dehydroshikimate; SA, shikimic acid. Continuous arrows indicate single enzymatic reactions; dashed arrows show several enzymatic reactions. Bold arrows show improved carbon flux. Black squares in plasmids/operons indicate gene interruption; c, chromosomal gene interruption or integration; p, plasmid-cloned genes.
